CD8A (Homo sapiens): relations recorded in Comparative Toxicogenomics Database
Gene-to-gene relations here were derived automatically, often by joining two papers through a shared chemical. They need not mean that one gene acts on the other.

CD8A has its expression controlled by TP53 [PMID 15016801].
CD8A is affected by 2,3,7,8-tetrachlorodibenzodioxine [PMID 19684285, 32109520]; 4,4'-sulfonyldiphenol [PMID 31601247]; 5-fluorouracil; Arsenic [PMID 25304211]; acetylsalicylic acid [PMID 15928584]; aflatoxin B1 [PMID 30157460]; aldehyde [PMID 25014914]; benzo[a]pyrene [PMID 27901495]; butanal [PMID 26079696]; cisplatin [PMID 27392435]; cycloheximide [PMID 19684285]; cytarabine [PMID 19194470]; fingolimod hydrochloride [PMID 28662296]; fonofos [PMID 22847954]; fulvestrant [PMID 31601247]; methcathinone [PMID 22303338]; methotrexate [PMID 15476228]; nickel atom [PMID 25583101]; nickel sulfate [PMID 16780908]; parathion [PMID 22847954]; pentanal [PMID 26079696]; propanal [PMID 26079696]; sodium arsenite [PMID 16275621, 28589171]; terbufos [PMID 22847954].